Pathway: N-acetylneuraminate degradation
Organism: Bifidobacterium longum (strain DJO10A)

Class: Amino-sugar metabolism

Sub-pathway: D-fructose 6-phosphate from N-acetylneuraminate
Step 5 of 5: Glucosamine-6-phosphate deaminase, gene nagB (BLD_0209), UniProt B3DQQ9, EC 3.5.99.6
  alpha-D-glucosamine 6-phosphate + H2O = beta-D-fructose 6-phosphate + NH4(+) [RHEA:12172]
  Function: Catalyzes the reversible isomerization-deamination of glucosamine 6-phosphate (GlcN6P) to form fructose 6-phosphate (Fru6P) and ammonium ion.
  Evidence for the pathway: by sequence model
